Pathway figure: Schematic diagram indicating a hypothesis of the mechanism of GnT-V expression regulating colon tumor development
Paper: Post-translational Glycoprotein Modifications Regulate Colon Cancer Stem Cells and Colon Adenoma Progression in Apcmin/+ Mice through Altered Wnt Receptor Signaling. Huabei Guo, et al. J Biol Chem. 2014 Nov 7;289(45):31534-31549. PMC4223351, F9
Automatic matches of the figure's words to Homo sapiens gene names (unchecked): WNT5A, MAPK3, MAPK11, WNT7B, MAPK9, CTNNB1, WNT2, MAPK13, MAPK12, MAPK10, MGAT5, WNT3, MAPK1, WNT6, WNT7A, MAPK8, WNT2B, WNT9A, WNT9B, WNT4, WNT1, WNT5B, WNT3A, WNT16, MAPK14, WNT8B, WNT10A, WNT8A, WNT10B, WNT11

Caption: Schematic diagram indicating a hypothesis of the mechanism of GnT-V expression regulating colon tumor development. Pathways implicated in the regulation of colon tumor development are depicted based on the observations presented in this study. The expression level of GnT-V regulates the canonical Wnt/β-catenin signaling pathway through N-glycan modulation of Wnt receptors, resulting in abnormal colon tumorigenesis and affecting adenoma progression in Apcmin/+ mice. The regulation of colon tumor development by GnT-V is mediated at least in part by alterations in the cancer stem cell population.
